Nphs1 (MGI:MGI:1859637)
GO-CAM causal activity model. Organism: Mus musculus.

Annotated activities:
- Nphs1 acts causally upstream of or within cell adhesion [PMID 21306299]
- Nphs1 acts causally upstream of or within JNK cascade [PMID 11562357]
- Nphs1 acts causally upstream of or within MAPK cascade [PMID 11562357]
- Nphs1 acts causally upstream of or within positive regulation of actin filament polymerization [PMID 17923684]
- Nphs1 has protein binding; input Kirrel3 [PMID 18752272]
- Nphs1 has protein binding; input Kirrel2 [PMID 21306299]
- Nphs1 has protein binding; input Trpc6 [PMID 15924139]
- Nphs1 has protein binding; input Nphs2 [PMID 11733557]
Other statements:
- Nphs1 (located in focal adhesion) [PMID 29162887]
- Nphs1 (located in membrane) [PMID 11733557]
- Nphs1 (located in plasma membrane (part of podocyte)) [PMID 15924139]
- Nphs1 (located in plasma membrane) [PMID 11562357]